Relations of Homo sapiens GOSR1 in Comparative Toxicogenomics Database, through Pathway Commons
This database curates links between chemicals and genes. Its gene-to-gene pairs are inferred by rule, often only because both genes are linked to the same chemical, so the cited papers may not show a direct effect.

GOSR1 changes the state of MAPK1 [PMID 31066958]; MAPK3 [PMID 31066958].
GOSR1 controls expression of NFE2L2 [PMID 31066958].
GOSR1 is affected by N(alpha)-methyl-L-tryptophan [PMID 31054353]; Selenium [PMID 19244175]; Vitamin E [PMID 19244175]; aflatoxin B1 [PMID 30157460]; benzo[a]pyrene diol epoxide I [PMID 19150397]; butanal [PMID 26079696]; cadmium atom [PMID 35301059]; cobalt dichloride [PMID 19376846]; copper(II) sulfate [PMID 19549813]; doxorubicin [PMID 29803840]; hexadecanoic acid [PMID 28073184]; methyl methanesulfonate [PMID 23649840]; sodium arsenite [PMID 33939924]; sunitinib [PMID 31533062]; testosterone [PMID 33359661]; thapsigargin [PMID 19442820]; valproic acid [PMID 25979313].
GOSR1 is in a complex with CAPRIN1.